Research progress on radiation resistance of cervical cancer
The research progress on radiation resistance of cervical cancer. Meli Liang, et al. Front Oncol. 2024;14:1380448. PMC11033433, F3

The relationship between TME and radiotherapy tolerance in cervical cancer (A) Radiation-induced activation of TGF-β, CSF-1, and HIF-1α in the TME promotes M1 macrophage differentiation into M2 phenotype, promoting abnormal angiogenesis, and enhancing radiotherapy resistance. (B) HPV16/18 infection activates the IL-6/STAT3 pathway through E6 protein, increasing IL-6 secretion and inducing senescence in CAFs through paracrine signaling. (C) Senescent CAFs secrete additional IL-6 that activates STAT3 in fibroblasts through an autocrine mechanism, enhancing cervical cancer resistance to radiotherapy. (D) Irradiated fibroblasts may enhance cancer cell invasiveness and promote EMT, thereby increasing radiation resistance. (E) SEPT9 targets the HMGB1-Rb pathway, facilitating M1 macrophage differentiation into M2 phenotype, promoting abnormal angiogenesis, and enhancing radiotherapy resistance.

Candidate Homo sapiens genes, from OCR of the figure and alias matching: TGFB1, TGFB2, TGFB3, HIF1A, CSF1, SEPTIN9, MIR375, KAT2B, IL6, STAT3, ITK, SLC22A3
